Reactions and enzymes of one metabolic pathway
1. UDP-alpha-D-galactose + a 1,2-diacyl-sn-glycerol = UDP + a 1,2-diacyl-3-O-(beta-D-galactosyl)-sn-glycerol
   enzyme: monogalactosyldiacylglycerol synthase (EC 2.4.1.46) [Arabidopsis thaliana MGD1, MGD2, MGD3]
   note: natural substrates
   ids: KEGG R02691; MetaCyc 2.4.1.46-RXN; SABIO-RK 8947; BRENDA BR44226,BS322802
2. UDP-alpha-D-galactose + 1,2-diacyl-3-O-(beta-D-galactosyl)-sn-glycerol = UDP + 1,2-diacyl-3-O-[alpha-D-galactosyl-(1->6)-beta-D-galactosyl]-sn-glycerol
   enzyme: digalactosyldiacylglycerol synthase (EC 2.4.1.241) [Arabidopsis thaliana DGD1, DGD2]
   note: natural substrates, generic
   ids: KEGG R04469; MetaCyc RXN-1225; BRENDA BR48624
3. 1,2-diacyl-3-O-(beta-D-galactopyranosyl)-sn-glycerol = 1,2-diacyl-3-O-[beta-D-galactosyl-(1rarr6)-beta-D-galactosyl]-sn-glycerol + 1,2-diacyl-sn-glycerol
   enzyme: galactolipid galactosyltransferase (EC 2.4.1.184) [Arabidopsis thaliana SFR2]
   note: This reaction is catalyzed by enzyme DGD1 in Arabidopsis chloroplast.  It provides the predominate source of DGDG found in chloroplast membrane.; natural substrates, generic
   ids: MetaCyc RXN-1226
4. 1,2-diacyl-3-O-(beta-D-galactopyranosyl)-sn-glycerol + trigalactosyldiacylglycerol = tetragalactosyldiacylglycerol + 1,2-diacyl-sn-glycerol
   enzyme: galactolipid galactosyltransferase (EC 2.4.1.184) [Arabidopsis thaliana SFR2]
   note: natural substrates, generic
   ids: MetaCyc RXN-16635
5. 1,2-diacyl-3-O-(beta-D-galactopyranosyl)-sn-glycerol + 1,2-diacyl-3-O-[beta-D-galactosyl-(1rarr6)-beta-D-galactosyl]-sn-glycerol = trigalactosyldiacylglycerol + 1,2-diacyl-sn-glycerol
   enzyme: galactolipid galactosyltransferase (EC 2.4.1.184) [Arabidopsis thaliana SFR2]
   note: natural substrates, generic
   ids: MetaCyc RXN-9721
Gene names in square brackets are Swiss-Prot proteins with that EC number.

Pathway: galactolipid biosynthesis I (MetaCyc pathway; reactions matched in BKMS-react)